MNXR158391: Neolactotetraosylceramide Alpha-2, 3-Sialyltransferase

Reaction: Paragloboside (MNXM1089017) + CMP-N-acetyl-beta-neuraminate (MNXM1103953) = CMP (MNXM1103302) + Sialyl-3-paragloboside (MNXM9109)
Not balanced or not checked.
Compounds:
- Paragloboside (MNXM1089017; biggM:M02683), C45H79N2O23*, charge 0, SMILES [*]C(=O)N[C@@H](CO[C@@H]1O[C@H](CO)[C@@H](O[C@@H]2O[C@H](CO)[C@H](O)[C@H](O[C@@H]3O[C@H](CO)[C@@H](O[C@@H]4O[C@H](CO)[C@H](O)[C@H](O)[C@H]4O)[C@H](O)[C@H]3NC(C)=O)[C@H]2O)[C@H](O)[C@H]1O)[C@H](O)/C=C/CCCCCCCCCCCCC
- CMP-N-acetyl-beta-neuraminate (MNXM1103953; chebi:57812), C20H29N4O16P, charge -2, SMILES CC(=O)N[C@H]1[C@H]([C@H](O)[C@H](O)CO)O[C@](OP(=O)([O-])OC[C@H]2O[C@@H](N3C=CC(N)=NC3=O)[C@H](O)[C@@H]2O)(C(=O)[O-])C[C@@H]1O
- CMP (MNXM1103302; chebi:60377), C9H12N3O8P, charge -2, SMILES NC1=NC(=O)N([C@@H]2O[C@H](COP(=O)([O-])[O-])[C@@H](O)[C@H]2O)C=C1
- Sialyl-3-paragloboside (MNXM9109; biggM:acngal14acglcgalgluside_hs), C56H95N3O31*, charge -1, SMILES [*]C(=O)N[C@@H](CO[C@@H]1O[C@H](CO)[C@@H](O[C@@H]2O[C@H](CO)[C@H](O)[C@H](O[C@@H]3O[C@H](CO)[C@@H](O[C@@H]4O[C@H](CO)[C@H](O)[C@H](O[C@]5(C(=O)[O-])C[C@H](O)[C@@H](NC(C)=O)C([C@H](O)[C@H](O)CO)O5)[C@H]4O)[C@H](O)[C@H]3NC(C)=O)[C@H]2O)[C@H](O)[C@H]1O)[C@H](O)/C=C/CCCCCCCCCCCCC

The same reaction in each source database:
- BiGG HMR_0876 (Neolactotetraosylceramide Alpha-2, 3-Sialyltransferase): CMP C9H12N3O8P + H+ + Sialyl-3-paragloboside = CMP-N-acetylneuraminate + Paragloboside
